Protein: Smad1 (SMAD family member 1)
Organism: Rattus norvegicus
Source: PhosphoSitePlus regulatory sites
Protein type: DNA-binding; Transcription factor
UniProt: P97588

Modified sites with a known effect (3):
- S459 phosphorylation: KVLTQMGsPHNPISS | function: molecular association, regulation; intracellular localization | process: cell cycle regulation | protein binding: Mad1 (induced) | note: recruits RZZ complex to the kinetochores | PMID 30782962
- S466 phosphorylation: SPHNPISsVS_____ | process: cell growth, induced; signaling pathway regulation | note: Src/SMAD1 signaling pathway | PMID 21445358
- S468 phosphorylation: HNPISSVs_______ | process: cell growth, induced; signaling pathway regulation | note: Src/SMAD1 signaling pathway | PMID 21445358
